Calcium Signaling in Airway Smooth Muscle
Calcium Signaling in Airway Smooth Muscle. Joseph A. Jude, et al. Proc Am Thorac Soc. 2008 Jan 1;5(1):15-22. PMC2645299, Figure 2.

An integrative model of differential recruitment of cellular calcium mobilization mechanisms. Acetylcholine acts on M2 and M3 subtypes of muscarinic cholinergic receptors on the ASM cells to elicit a calcium response. M3 subtype of receptor, which is coupled to Gαq protein, recruits phospholipase C-β (PLC-β) and generates inositol 1,4,5-tris-phosphate (IP3). IP3 acts on IP3-receptor (IP3R) to increase its open probability to release Ca2+ from SR. Activation of the M2 subtype of receptor, which is coupled to Gαi protein, recruits CD38/cADPR signaling pathway. The β-NAD is transported out from the cytoplasm of the myocyte by connexin 43 hemichannel proteins (Cx43). cADPR generated by CD38 is transported back into the myocyte cytoplasm either through specialized nucleoside transporters (NT) or via the oligomerized CD38. ADPR, the predominant product of the CD38 enzymatic activity, acts on transient receptor potential (TRP) channels to elicit influx of divalent cations including Ca2+. Upon interaction of cADPR with RyR (direct or indirect), dissociation of FK506-binding protein 12.6 (FKBP12.6) from RyR results in open probability of the ion channel and releases SR Ca2+. SR Ca2+-ATPase 2 (SERCA2) pumps the cytosolic Ca2+ back into SR to replenish the SR Ca2+ stores. The TRP channels also play major role in replenishing the SR Ca2+ store through store-operated Ca2+ entry (SOCE). EC = extra cellular space; PM = plasma membrane.
